Particulate Matter (part 12 of 12)
Rattus norvegicus, Comparative Toxicogenomics Database, MeSH D052638

- [Vehicle Emissions results in increased abundance of Particulate Matter] which affects nitric oxide metabolic process, in Fetus, Kidney (PMID 33393722)
- [[Vehicle Emissions results in increased abundance of Particulate Matter] which affects nitric oxide metabolic process] which results in increased abundance of Nitric Oxide, in Fetus, Kidney (PMID 33393722)
- Nigericin inhibits the reaction [peiminine inhibits the reaction [[Particulate Matter results in increased NLRP3 inflammasome complex assembly] which results in increased cleavage of CASP1 protein]], in Lung (PMID 36898572)
- Nigericin inhibits the reaction [peiminine inhibits the reaction [[Particulate Matter results in increased NLRP3 inflammasome complex assembly] which results in increased cleavage of GSDMD protein]], in Lung (PMID 36898572)
- Nigericin inhibits the reaction [peiminine inhibits the reaction [[Particulate Matter results in increased NLRP3 inflammasome complex assembly] which results in increased expression of and results in increased cleavage of IL1B protein]], in Lung (PMID 36898572)
- Nigericin inhibits the reaction [peiminine inhibits the reaction [[Particulate Matter results in increased NLRP3 inflammasome complex assembly] which results in increased expression of NLRP3 protein]], in Lung (PMID 36898572)
- Nigericin inhibits the reaction [peiminine inhibits the reaction [[Particulate Matter results in increased NLRP3 inflammasome complex assembly] which results in increased expression of PYCARD protein]], in Lung (PMID 36898572)
- Particulate Matter results in increased NLRP3 inflammasome complex assembly, in Lung (PMID 36898572)
- [Particulate Matter results in increased NLRP3 inflammasome complex assembly] which results in increased cleavage of CASP1 protein, in Lung (PMID 36898572)
- [Particulate Matter results in increased NLRP3 inflammasome complex assembly] which results in increased cleavage of GSDMD protein, in Lung (PMID 36898572)
- [Particulate Matter results in increased NLRP3 inflammasome complex assembly] which results in increased expression of and results in increased cleavage of IL1B protein, in Lung (PMID 36898572)
- [Particulate Matter results in increased NLRP3 inflammasome complex assembly] which results in increased expression of NLRP3 protein, in Lung (PMID 36898572)
- [Particulate Matter results in increased NLRP3 inflammasome complex assembly] which results in increased expression of PYCARD protein, in Lung (PMID 36898572)
- peiminine inhibits the reaction [[Particulate Matter results in increased NLRP3 inflammasome complex assembly] which results in increased cleavage of CASP1 protein], in Lung (PMID 36898572)
- peiminine inhibits the reaction [[Particulate Matter results in increased NLRP3 inflammasome complex assembly] which results in increased cleavage of GSDMD protein], in Lung (PMID 36898572)
- peiminine inhibits the reaction [[Particulate Matter results in increased NLRP3 inflammasome complex assembly] which results in increased expression of and results in increased cleavage of IL1B protein], in Lung (PMID 36898572)
- peiminine inhibits the reaction [[Particulate Matter results in increased NLRP3 inflammasome complex assembly] which results in increased expression of NLRP3 protein], in Lung (PMID 36898572)
- peiminine inhibits the reaction [[Particulate Matter results in increased NLRP3 inflammasome complex assembly] which results in increased expression of PYCARD protein], in Lung (PMID 36898572)
- Particulate Matter analog results in decreased phagocytosis, in Pulmonary Alveoli, Macrophages (PMID 25220797)
- [Smoke results in increased abundance of Particulate Matter] which affects placenta development, in Placenta (PMID 38750704)
- 2-chloro-5-nitrobenzanilide promotes the reaction [Particulate Matter promotes the reaction [Adenosine Diphosphate results in increased platelet aggregation]], in Blood Platelets (PMID 24192212)
- hydroxysafflor yellow A inhibits the reaction [2-chloro-5-nitrobenzanilide promotes the reaction [Particulate Matter promotes the reaction [Adenosine Diphosphate results in increased platelet aggregation]]], in Blood Platelets (PMID 24192212)
- hydroxysafflor yellow A inhibits the reaction [Particulate Matter promotes the reaction [Adenosine Diphosphate results in increased platelet aggregation]], in Blood Platelets (PMID 24192212)
- Particulate Matter promotes the reaction [Adenosine Diphosphate results in increased platelet aggregation], in Blood Platelets (PMID 24192212)
- 2-chloro-5-nitrobenzanilide promotes the reaction [Particulate Matter results in increased platelet formation], in Plasma (PMID 24192212)
- hydroxysafflor yellow A inhibits the reaction [2-chloro-5-nitrobenzanilide promotes the reaction [Particulate Matter results in increased platelet formation]], in Plasma (PMID 24192212)
- hydroxysafflor yellow A inhibits the reaction [Particulate Matter results in increased platelet formation], in Plasma (PMID 24192212)
- Particulate Matter results in increased platelet formation, in Plasma (PMID 24192212)
- Particulate Matter results in increased positive regulation of apoptotic process, in Alveolar Epithelial Cells, Cells, Cultured (PMID 33161053)
- Particulate Matter results in increased positive regulation of apoptotic process, in Lung, Alveolar Epithelial Cells, Cell Line (PMID 38777097)
- RGS2 protein inhibits the reaction [Particulate Matter results in increased positive regulation of apoptotic process], in Lung, Alveolar Epithelial Cells, Cell Line (PMID 38777097)
- Particulate Matter results in decreased positive regulation of ATPase-coupled calcium transmembrane transporter activity, in Lung, Mitochondria (PMID 25560372)
- Particulate Matter results in increased positive regulation of autophagosome assembly, in Hippocampus (PMID 38237716)
- Sirolimus promotes the reaction [Particulate Matter results in increased positive regulation of autophagosome assembly], in Hippocampus (PMID 38237716)
- Particulate Matter results in increased positive regulation of autophagy, in Hippocampus (PMID 38237716)
- Sirolimus promotes the reaction [Particulate Matter results in increased positive regulation of autophagy], in Hippocampus (PMID 38237716)
- Particulate Matter results in increased positive regulation of blood coagulation, extrinsic pathway, in Blood (PMID 30711591)
- Particulate Matter results in increased positive regulation of cell death, in Macrophages, Alveolar, Cells, Cultured (PMID 25560372)
- [Air Pollutants results in increased abundance of Particulate Matter] which results in increased positive regulation of cellular extravasation, in Lung, Leukocytes, Mononuclear (PMID 28106813)
- Particulate Matter affects positive regulation of cellular response to oxidative stress, in Neostriatum (PMID 23892126)
- Particulate Matter results in increased positive regulation of cytokine production involved in inflammatory response, in Hippocampus (PMID 29121345)
- Particulate Matter results in increased positive regulation of cytokine production involved in inflammatory response, in Prefrontal Cortex (PMID 29121345)
- Particulate Matter results in increased positive regulation of fibrinolysis, in Blood (PMID 30711591)
- Particulate Matter affects positive regulation of inflammatory response, in Neostriatum (PMID 23892126)
- Particulate Matter results in increased positive regulation of inflammatory response, in Macrophages, Alveolar, Cell Line (PMID 33161053)
- Particulate Matter results in increased positive regulation of inflammatory response, in Lung (PMID 34081793)
- Particulate Matter affects positive regulation of interleukin-1 beta production, in Neostriatum (PMID 23892126)
- Particulate Matter results in increased positive regulation of leukocyte proliferation, in Blood (PMID 27539004)
- Acetylcysteine inhibits the reaction [Particulate Matter results in increased positive regulation of lipid catabolic process], in Lung, Alveolar Epithelial Cells, Cell Line (PMID 38777097)
- Particulate Matter results in increased positive regulation of lipid catabolic process, in Lung, Alveolar Epithelial Cells, Cell Line (PMID 38777097)
- Particulate Matter results in increased positive regulation of lung blood pressure, in Lung, Pulmonary Artery (PMID 32710959)
- U 0126 inhibits the reaction [Particulate Matter results in increased positive regulation of lung blood pressure], in Lung, Pulmonary Artery (PMID 32710959)
- [[Vehicle Emissions results in increased abundance of Air Pollutants] which results in increased abundance of Particulate Matter] which results in increased positive regulation of macrophage activation, in Macrophages, Alveolar (PMID 35867597)
- Particulate Matter results in increased positive regulation of macrophage proliferation, in Lung (PMID 34081793)
- Particulate Matter results in increased positive regulation of microglia differentiation, in Hippocampus (PMID 38237716)
- alpha-Linolenic Acid promotes the reaction [Particulate Matter inhibits the reaction [[Cholesterol, Dietary co-treated with NG-Nitroarginine Methyl Ester] results in increased positive regulation of multicellular organism growth]], in Body Regions (PMID 29423081)
- Particulate Matter inhibits the reaction [[Cholesterol, Dietary co-treated with NG-Nitroarginine Methyl Ester] results in increased positive regulation of multicellular organism growth], in Body Regions (PMID 29423081)
- Particulate Matter promotes the reaction [alpha-Linolenic Acid inhibits the reaction [[Cholesterol, Dietary co-treated with NG-Nitroarginine Methyl Ester] results in increased positive regulation of multicellular organism growth]], in Body Regions (PMID 29423081)
- Cholesterol promotes the reaction [Particulate Matter results in increased positive regulation of NAD(P)H oxidase activity], in Brain, Microvessels (PMID 30672636)
- Particulate Matter promotes the reaction [Cholesterol results in increased positive regulation of NAD(P)H oxidase activity], in Brain, Microvessels (PMID 30672636)
- Particulate Matter results in increased positive regulation of NAD(P)H oxidase activity, in Brain, Microvessels (PMID 30672636)
- Particulate Matter results in increased positive regulation of neutrophil activation, in Lung (PMID 34081793)
- Particulate Matter affects positive regulation of NIK/NF-kappaB signaling, in Neostriatum (PMID 23892126)
- Acetylcysteine inhibits the reaction [Particulate Matter results in increased positive regulation of nitric oxide biosynthetic process], in Lung, Alveolar Epithelial Cells, Cell Line (PMID 38777097)
- Particulate Matter results in increased positive regulation of nitric oxide biosynthetic process, in Lung, Alveolar Epithelial Cells, Cell Line (PMID 38777097)
- Particulate Matter results in decreased positive regulation of P-type sodium:potassium-exchanging transporter activity, in Lung, Mitochondria (PMID 25560372)
- Particulate Matter results in increased positive regulation of pulmonary blood vessel remodeling, in Lung, Pulmonary Artery (PMID 32710959)
- U 0126 inhibits the reaction [Particulate Matter results in increased positive regulation of pulmonary blood vessel remodeling], in Lung, Pulmonary Artery (PMID 32710959)
- alpha-Linolenic Acid inhibits the reaction [Cholesterol promotes the reaction [Particulate Matter results in increased positive regulation of reactive oxygen species biosynthetic process]], in Brain, Microvessels (PMID 30672636)
- Cholesterol promotes the reaction [Particulate Matter results in increased positive regulation of reactive oxygen species biosynthetic process], in Brain, Microvessels (PMID 30672636)
- diphenyleneiodonium inhibits the reaction [Particulate Matter results in increased positive regulation of reactive oxygen species biosynthetic process], in Macrophages, Alveolar, Cells, Cultured (PMID 25560372)
- Particulate Matter promotes the reaction [Cholesterol results in increased positive regulation of reactive oxygen species biosynthetic process], in Brain, Microvessels (PMID 30672636)
- Particulate Matter results in increased positive regulation of reactive oxygen species biosynthetic process, in Macrophages, Alveolar, Cells, Cultured (PMID 25560372)
- Particulate Matter results in increased positive regulation of reactive oxygen species biosynthetic process, in Amniotic Fluid (PMID 27539004)
- Particulate Matter results in increased positive regulation of reactive oxygen species biosynthetic process, in Brain, Microvessels (PMID 30672636)
- Particulate Matter results in increased positive regulation of reactive oxygen species biosynthetic process, in Lung (PMID 33161053)
- Particulate Matter results in increased positive regulation of reactive oxygen species biosynthetic process, in Alveolar Epithelial Cells, Cells, Cultured (PMID 33161053)
- Particulate Matter results in increased positive regulation of reactive oxygen species biosynthetic process, in Myocytes, Cardiac, Cell Line (PMID 35285579)
- alpha-Linolenic Acid inhibits the reaction [Particulate Matter results in increased positive regulation of response to nutrient levels], in Brain, Blood Vessels (PMID 29423081)
- alpha-Linolenic Acid inhibits the reaction [[Particulate Matter results in increased positive regulation of response to nutrient levels] results in increased susceptibility to [Cholesterol, Dietary co-treated with NG-Nitroarginine Methyl Ester]], in Brain, Blood Vessels (PMID 29423081)
- Particulate Matter results in increased positive regulation of response to nutrient levels, in Brain, Blood Vessels (PMID 29423081)
- [Particulate Matter results in increased positive regulation of response to nutrient levels] results in increased susceptibility to [Cholesterol, Dietary co-treated with NG-Nitroarginine Methyl Ester], in Brain, Blood Vessels (PMID 29423081)
- [Air Pollutants results in increased abundance of Particulate Matter] which results in increased positive regulation of response to oxidative stress, in Lung (PMID 28106813)
- [Air Pollutants results in increased abundance of Particulate Matter] which results in increased positive regulation of response to oxidative stress, in Plasma (PMID 28106813)
- Particulate Matter affects positive regulation of tumor necrosis factor production, in Neostriatum (PMID 23892126)
- Particulate Matter results in increased positive regulation of vascular associated smooth muscle cell proliferation, in Lung, Muscle, Smooth, Vascular (PMID 32710959)
- U 0126 inhibits the reaction [Particulate Matter results in increased positive regulation of vascular associated smooth muscle cell proliferation], in Lung, Muscle, Smooth, Vascular (PMID 32710959)
- Particulate Matter inhibits the reaction [Acetylcholine inhibits the reaction [Dinoprost results in increased positive regulation of vasoconstriction]], in Lung, Pulmonary Artery (PMID 32710959)
- Particulate Matter inhibits the reaction [Acetylcholine inhibits the reaction [Dinoprost results in increased positive regulation of vasoconstriction]], in Lung, Arterioles (PMID 32710959)
- Particulate Matter promotes the reaction [[sarafotoxins s6 binds to and results in increased activity of EDNRB protein] which results in increased positive regulation of vasoconstriction], in Lung, Arterioles (PMID 32710959)
- U 0126 inhibits the reaction [Particulate Matter promotes the reaction [[sarafotoxins s6 binds to and results in increased activity of EDNRB protein] which results in increased positive regulation of vasoconstriction]], in Lung, Arterioles (PMID 32710959)
- [Air Pollutants results in increased abundance of Particulate Matter] which results in increased prostanoid metabolic process, in Lung (PMID 28106813)
- [[Air Pollutants results in increased abundance of Particulate Matter] which results in increased prostanoid metabolic process] which results in increased abundance of 8-epi-prostaglandin F2alpha, in Lung (PMID 28106813)
- [Particulate Matter affects the localization of HMGB1 protein] which results in decreased protein localization to nucleus, in Lung (PMID 29233668)
- Particulate Matter results in increased protein oxidation, in Liver (PMID 12919963)
- [Particulate Matter results in increased protein oxidation] which results in increased abundance of Ascorbic Acid, in Liver (PMID 12919963)
- Particulate Matter results in increased pyroptosis, in Lung (PMID 36898572)
- [Particulate Matter results in increased pyroptosis] which results in increased cleavage of GSDMD protein, in Lung (PMID 36898572)
- [Particulate Matter results in increased pyroptosis] which results in increased expression of and results in increased cleavage of IL1B protein, in Lung (PMID 36898572)
- [Particulate Matter results in increased pyroptosis] which results in increased expression of NLRP3 protein, in Lung (PMID 36898572)
- peiminine inhibits the reaction [[Particulate Matter results in increased pyroptosis] which results in increased cleavage of GSDMD protein], in Lung (PMID 36898572)
- peiminine inhibits the reaction [[Particulate Matter results in increased pyroptosis] which results in increased expression of and results in increased cleavage of IL1B protein], in Lung (PMID 36898572)
- peiminine inhibits the reaction [[Particulate Matter results in increased pyroptosis] which results in increased expression of NLRP3 protein], in Lung (PMID 36898572)
- [Air Pollutants results in increased abundance of Particulate Matter] which results in increased pyruvate biosynthetic process, in Lung (PMID 30807911)
- [Air Pollutants results in increased abundance of Particulate Matter] which results in increased pyruvate kinase activity, in Lung (PMID 30807911)
- Particulate Matter results in increased reactive nitrogen species metabolic process, in Cerebral Cortex, Neuroglia, Cells, Cultured (PMID 27187980)
- [Air Pollutants results in increased abundance of Particulate Matter] which results in increased reactive oxygen species biosynthetic process, in Myocardium, Cell Line, Intracellular Space (PMID 29753072)
- CAT protein inhibits the reaction [Particulate Matter results in increased reactive oxygen species biosynthetic process], in Heart, Cell Line (PMID 26472149)
- diphenyleneiodonium inhibits the reaction [Particulate Matter results in increased reactive oxygen species biosynthetic process], in Brain, Capillaries (PMID 18474546)
- dorsomorphin promotes the reaction [[Air Pollutants results in increased abundance of Particulate Matter] which results in increased reactive oxygen species biosynthetic process], in Myocardium, Cell Line, Intracellular Space (PMID 29753072)
- Particulate Matter results in increased reactive oxygen species biosynthetic process, in Brain, Capillaries (PMID 18474546)
- Particulate Matter results in increased reactive oxygen species biosynthetic process, in Pulmonary Alveoli, Macrophages, Cell Line (PMID 26618301)
- Particulate Matter results in increased reactive oxygen species biosynthetic process, in Heart, Cell Line (PMID 26472149)
- Particulate Matter affects reactive oxygen species metabolic process, in Lung (PMID 33397103)
- Particulate Matter affects reactive oxygen species metabolic process, in PC12 Cells (PMID 33823232)
- [Particulate Matter affects reactive oxygen species metabolic process] which results in increased abundance of Reactive Oxygen Species, in Lung (PMID 33397103)
- [Particulate Matter affects reactive oxygen species metabolic process] which results in increased abundance of Reactive Oxygen Species, in PC12 Cells (PMID 33823232)
- Particulate Matter results in increased reactive oxygen species metabolic process, in Muscle, Smooth, Vascular, Cells, Cultured (PMID 17645304)
- Particulate Matter results in increased reactive oxygen species metabolic process, in Microglia, Cells, Cultured (PMID 15319363)
- Acetylcysteine inhibits the reaction [Particulate Matter affects regulation of heart rate], in Cardiovascular System (PMID 16005153)
- Particulate Matter affects regulation of heart rate, in Cardiovascular System (PMID 16005153)
- BCL2L1 protein inhibits the reaction [Particulate Matter affects regulation of membrane permeability], in Pulmonary Alveoli, Epithelial Cells, Cells, Cultured (PMID 21122029)
- Particulate Matter affects regulation of membrane permeability, in Pulmonary Alveoli, Epithelial Cells, Cells, Cultured (PMID 21122029)
- [Rotenone co-treated with Particulate Matter] affects regulation of mitochondrial membrane potential, in PC12 Cells, Mitochondria (PMID 33823232)
- Sirolimus inhibits the reaction [[Rotenone co-treated with Particulate Matter] affects regulation of mitochondrial membrane potential], in PC12 Cells, Mitochondria (PMID 33823232)
- [[Vehicle Emissions results in increased abundance of Particulate Matter] which results in increased susceptibility to Methacholine Compounds] which results in decreased respiratory system process (PMID 24536021)
- alpha-Linolenic Acid inhibits the reaction [Particulate Matter results in increased response to cholesterol], in Brain, Microvessels (PMID 30672636)
- Particulate Matter results in increased response to cholesterol, in Brain, Microvessels (PMID 30672636)
- [Vehicle Emissions results in increased abundance of Particulate Matter] which results in increased response to ischemia, in Heart (PMID 33729688)
- Acetylcysteine inhibits the reaction [Particulate Matter results in increased response to oxidative stress], in Lung (PMID 16307977)
- Atenolol inhibits the reaction [Particulate Matter results in increased response to oxidative stress], in Cardiovascular System (PMID 16005153)
- Glycopyrrolate inhibits the reaction [Particulate Matter results in increased response to oxidative stress], in Cardiovascular System (PMID 16005153)
- Particulate Matter results in increased response to oxidative stress, in Cardiovascular System (PMID 16005153)
- Particulate Matter results in increased response to oxidative stress, in Lung (PMID 16307977)
- Particulate Matter affects response to toxic substance, in Lung (PMID 22352393)
- Particulate Matter affects response to toxic substance, in Blood, Monocytes (PMID 22352393)
- [Cholesterol results in increased response to xenobiotic stimulus] which results in increased susceptibility to Particulate Matter, in Brain, Microvessels (PMID 30672636)
- [Particulate Matter results in increased susceptibility to Acetylcholine] which results in increased smooth muscle contraction, in Bronchi, Muscle, Smooth (PMID 39019094)
- U 0126 inhibits the reaction [[Particulate Matter results in increased susceptibility to Acetylcholine] which results in increased smooth muscle contraction], in Bronchi, Muscle, Smooth (PMID 39019094)
- Particulate Matter results in decreased social behavior (PMID 29121345)
- Particulate Matter results in decreased spermatogenesis, in Testis (PMID 29673083)
- Cytochalasin D inhibits the reaction [Particulate Matter results in increased superoxide anion generation], in Microglia, Cells, Cultured (PMID 15319363)
- Particulate Matter affects superoxide anion generation, in PC12 Cells, Mitochondria (PMID 33823232)
- [Particulate Matter affects superoxide anion generation] which results in increased abundance of Superoxides, in PC12 Cells, Mitochondria (PMID 33823232)
- Particulate Matter results in increased superoxide anion generation, in Microglia, Cells, Cultured (PMID 15319363)
- Fenitrothion promotes the reaction [[Vehicle Emissions results in increased abundance of Particulate Matter] which results in decreased superoxide dismutase activity], in Fetus, Kidney (PMID 33393722)
- [Ozone co-treated with Particulate Matter] results in decreased superoxide dismutase activity, in Lung (PMID 24136897)
- Particulate Matter results in decreased superoxide dismutase activity, in Lung (PMID 24136897)
- Plant Preparations inhibits the reaction [Fenitrothion promotes the reaction [[Vehicle Emissions results in increased abundance of Particulate Matter] which results in decreased superoxide dismutase activity]], in Fetus, Kidney (PMID 33393722)
- Plant Preparations inhibits the reaction [[Vehicle Emissions results in increased abundance of Particulate Matter] promotes the reaction [Fenitrothion results in decreased superoxide dismutase activity]], in Fetus, Kidney (PMID 33393722)
- Plant Preparations inhibits the reaction [[Vehicle Emissions results in increased abundance of Particulate Matter] which results in decreased superoxide dismutase activity], in Fetus, Kidney (PMID 33393722)
- [Vehicle Emissions results in increased abundance of Particulate Matter] promotes the reaction [Fenitrothion results in decreased superoxide dismutase activity], in Fetus, Kidney (PMID 33393722)
- [Vehicle Emissions results in increased abundance of Particulate Matter] which results in decreased superoxide dismutase activity, in Fetus, Kidney (PMID 33393722)
- Particulate Matter results in decreased testosterone biosynthetic process, in Serum (PMID 29673083)
- Particulate Matter results in decreased tight junction organization, in Blood-Testis Barrier (PMID 29673083)
- Particulate Matter promotes the reaction [[Cholesterol, Dietary co-treated with NG-Nitroarginine Methyl Ester] results in decreased triglyceride homeostasis], in Blood (PMID 29423081)
- Particulate Matter promotes the reaction [[[Cholesterol, Dietary co-treated with NG-Nitroarginine Methyl Ester] results in decreased triglyceride homeostasis] which results in increased abundance of Triglycerides], in Blood (PMID 29423081)
- Particulate Matter results in decreased triglyceride homeostasis, in Blood (PMID 29423081)
- [Particulate Matter results in decreased triglyceride homeostasis] which results in increased abundance of Triglycerides, in Blood (PMID 29423081)
- [Cholecalciferol co-treated with Dietary Fats co-treated with Particulate Matter] affects triglyceride metabolic process, in Serum (PMID 36603807)
- [[Cholecalciferol co-treated with Dietary Fats co-treated with Particulate Matter] affects triglyceride metabolic process] which results in increased abundance of Triglycerides, in Serum (PMID 36603807)
- Particulate Matter affects triglyceride metabolic process, in Serum (PMID 36603807)
- [Particulate Matter affects triglyceride metabolic process] which results in increased abundance of Triglycerides, in Serum (PMID 36603807)
- [Air Pollutants results in increased abundance of [Particulate Matter co-treated with Ozone]] which affects urate metabolic process, in Urine (PMID 36423397)
- [[Air Pollutants results in increased abundance of [Particulate Matter co-treated with Ozone]] which affects urate metabolic process] which results in increased abundance of Uric Acid, in Urine (PMID 36423397)
- Quercetin inhibits the reaction [[Vehicle Emissions results in increased abundance of Particulate Matter] which results in decreased urate metabolic process], in Blood (PMID 34751495)
- Quercetin inhibits the reaction [[[Vehicle Emissions results in increased abundance of Particulate Matter] which results in decreased urate metabolic process] which results in increased abundance of Urea], in Blood (PMID 34751495)
- [Vehicle Emissions results in increased abundance of Particulate Matter] which results in decreased urate metabolic process, in Blood (PMID 34751495)
- [[Vehicle Emissions results in increased abundance of Particulate Matter] which results in decreased urate metabolic process] which results in increased abundance of Urea, in Blood (PMID 34751495)
- Particulate Matter results in decreased vacuole organization, in Blood-Testis Barrier (PMID 29673083)
- [Air Pollutants results in increased abundance of Particulate Matter] promotes the reaction [Phenylephrine results in increased vasoconstriction], in Mesenteric Arteries (PMID 24886175)
- BQ 788 inhibits the reaction [Particulate Matter promotes the reaction [EDN1 protein results in increased vasoconstriction]], in Coronary Vessels (PMID 19535675)
- Losartan inhibits the reaction [Particulate Matter results in increased vasoconstriction], in Pulmonary Artery (PMID 16079071)
- Particulate Matter promotes the reaction [EDN1 protein results in increased vasoconstriction], in Coronary Vessels (PMID 19535675)
- Particulate Matter promotes the reaction [Serotonin results in increased vasoconstriction], in Mesenteric Arteries (PMID 31199065)
- Particulate Matter results in increased vasoconstriction, in Pulmonary Artery (PMID 16079071)
- SB 203580 inhibits the reaction [Particulate Matter promotes the reaction [Serotonin results in increased vasoconstriction]], in Mesenteric Arteries (PMID 31199065)
- U 0126 inhibits the reaction [Particulate Matter promotes the reaction [Serotonin results in increased vasoconstriction]], in Mesenteric Arteries (PMID 31199065)
